# Sin3 histone deacetylase corepressor complex component SDS3
KEGG ortholog K19201
Symbol: SUDS3, SAP45

Functional classification:
- KEGG Orthology (KO) > Brite Hierarchies > Protein families: genetic information processing > Chromosome and associated proteins
- Chromosome and associated proteins > Eukaryotic type > Histone modification proteins > HDAC complexes > Sin3A-HDAC complex

Genes in model organisms:
- Homo sapiens (human): SUDS3
- Mus musculus (house mouse): Suds3
- Drosophila melanogaster (fruit fly): CG14220
- Rattus norvegicus (rat): Suds3
- Danio rerio (zebrafish): suds3

Cross-references:
- GO: 0042826

References:
- Fleischer TC et al. Identification and characterization of three new components of the mSin3A corepressor complex. Mol Cell Biol 23:3456-67 (2003) doi:10.1128/MCB.23.10.3456-3467.2003
